An enzyme

[Reaction]
(1) S-adenosyl-L-methionine + 6-demethylmitomycin A = S-adenosyl-L-homocysteine + mitomycin A
(2) S-adenosyl-L-methionine + 6-demethylmitomycin B = S-adenosyl-L-homocysteine + mitomycin B

[Reactions in KEGG]
S-Adenosyl-L-methionine + 7-Demethylmitomycin A <=> S-Adenosyl-L-homocysteine + Mitomycin A (R11191)
S-Adenosyl-L-methionine + 7-Demethylmitomycin B <=> S-Adenosyl-L-homocysteine + Mitomycin B (R11192)

[Substrates]
S-adenosyl-L-methionine; 6-demethylmitomycin A; 6-demethylmitomycin B

[Products]
S-adenosyl-L-homocysteine; mitomycin A; mitomycin B

This enzyme is mitomycin 6-O-methyltransferase.
EC 2.1.1.316
Class: Transferases > Transferring one-carbon groups > Methyltransferases
Systematic name: S-adenosyl-L-methionine:6-demethylmitomycin-A 6-O-methyltransferase
Also called: MmcR; mitomycin 7-O-methyltransferase (incorrect); S-adenosyl-L-methionine:7-demethylmitomycin-A 7-O-methyltransferase (incorrect)

[Comment]
The enzyme, characterized from the bacterium Streptomyces lavendulae, is involved in the biosynthesis of the quinone-containing antibiotics mitomycin A and mitomycin B.

[Orthologs]
mitomycin 6-O-methyltransferase (mmcR, K21427)

[History]
EC 2.1.1.316 created 2015

[References]
Gruschow S et al. Hydroxyquinone O-methylation in mitomycin biosynthesis. J Am Chem Soc 129:6470-6 (2007) PMID:17461583
Singh S et al. Structural characterization of the mitomycin 7-O-methyltransferase. Proteins 79:2181-8 (2011) PMID:21538548
